Reaction: S-adenosyl-L-homocysteine (MNXM1102167) + H(+) (MNXM1) + 2'-O-methyllicodione (MNXM735130) = S-adenosyl-L-methionine (MNXM1363767) + licodione (MNXM732886)
Mass and charge balanced.

The same reaction in each source database:
- MetaCyc: S-adenosyl-L-methionine + licodione => H+ + 2'-O-methyllicodione + S-adenosyl-L-homocysteine

Names: licodione 2'-O-methyltransferase
EC numbers: 2.1.1.65 (licodione 2'-O-methyltransferase)
Source identifiers: MetaCyc LICODIONE-2-O-METHYLTRANSFERASE-RXN
MetaNetX MNXR148274
